Ethanol (part 3 of 16)
Mus musculus, Comparative Toxicogenomics Database, MeSH D000431

- Ethanol inhibits the reaction [Fish Oils results in decreased expression of ACACA mRNA] (PMID 18620774)
- Ethanol results in decreased phosphorylation of and results in decreased expression of ACACA protein (PMID 24892905)
- gadolinium chloride promotes the reaction [Ethanol results in decreased expression of ACACA protein] (PMID 28882574)
- N-(oxo-5,6-dihydrophenanthridin-2-yl)-N,N-dimethylacetamide hydrochloride inhibits the reaction [Ethanol results in increased expression of ACACA mRNA] (PMID 27984176)
- PARP1 protein affects the reaction [Ethanol results in increased expression of ACACA mRNA] (PMID 27984176)
- pirinixic acid inhibits the reaction [Ethanol results in increased expression of ACACA mRNA] (PMID 18620774)
- Resveratrol inhibits the reaction [Ethanol results in increased expression of ACACA mRNA] (PMID 18755807)
- withaferin A promotes the reaction [Ethanol results in decreased expression of ACACA mRNA] (PMID 34995708)
- [Zinc deficiency co-treated with Ethanol] results in decreased expression of ACACA mRNA (PMID 24155903)
- 5-aminoisoquinolinone inhibits the reaction [Ethanol results in increased expression of ACACB mRNA] (PMID 27984176)
- N-(oxo-5,6-dihydrophenanthridin-2-yl)-N,N-dimethylacetamide hydrochloride inhibits the reaction [Ethanol results in increased expression of ACACB mRNA] (PMID 27984176)
- PARP1 protein affects the reaction [Ethanol results in increased expression of ACACB mRNA] (PMID 27984176)
- [Ethanol co-treated with Zinc] results in increased expression of ACADL mRNA (PMID 19637192)
- Berberine inhibits the reaction [Ethanol results in decreased expression of ACADM mRNA] (PMID 25455889)
- Cannabidiol inhibits the reaction [Ethanol results in decreased expression of ACADM mRNA] (PMID 28935932)
- dioscin inhibits the reaction [Ethanol results in decreased expression of ACADM protein] (PMID 24146112)
- [Ethanol co-treated with Diethylhexyl Phthalate] results in increased expression of ACADM mRNA (PMID 32325186)
- tectoridin inhibits the reaction [Ethanol results in decreased expression of ACADM mRNA] (PMID 20637825)
- dioscin inhibits the reaction [Ethanol results in decreased expression of ACADS protein] (PMID 24146112)
- [Ethanol co-treated with Dietary Fats] results in increased activity of ACHE protein (PMID 35863473)
- Ethanol affects the expression of and affects the splicing of ACO2 mRNA (PMID 30319688)
- Berberine inhibits the reaction [Ethanol results in decreased expression of ACOX1 mRNA] (PMID 25455889)
- [Carbon Tetrachloride co-treated with Ethanol] results in decreased expression of ACOX1 mRNA (PMID 30517762)
- dioscin inhibits the reaction [Ethanol results in decreased expression of ACOX1 mRNA] (PMID 24146112)
- PER1 gene mutant form inhibits the reaction [Ethanol results in decreased expression of ACOX1 mRNA] (PMID 24144995)
- tectoridin inhibits the reaction [Ethanol results in decreased expression of ACOX1 mRNA] (PMID 20637825)
- [Zinc deficiency co-treated with Ethanol] affects the expression of ACOX1 mRNA (PMID 24155903)
- Vitamin D inhibits the reaction [Ethanol results in increased expression of ACP5 mRNA] (PMID 22892342)
- dioscin inhibits the reaction [Ethanol results in decreased expression of ACSL1 protein] (PMID 24146112)
- [Ethanol co-treated with Diethylhexyl Phthalate] results in increased expression of ACSL1 mRNA (PMID 32325186)
- [Zinc deficiency co-treated with Ethanol] results in increased expression of ACSL1 mRNA (PMID 24155903)
- dioscin inhibits the reaction [Ethanol results in decreased expression of ACSL5 protein] (PMID 24146112)
- Ethanol affects the expression of and affects the splicing of ACSL6 mRNA (PMID 30319688)
- [Carbon Tetrachloride co-treated with Ethanol] results in decreased expression of ACSS2 mRNA (PMID 30517762)
- acanthoic acid inhibits the reaction [Ethanol results in increased expression of ACTA2 mRNA] (PMID 28964808)
- acanthoic acid inhibits the reaction [Ethanol results in increased expression of ACTA2 protein] (PMID 28964808)
- CNR1 gene mutant form inhibits the reaction [[Ethanol co-treated with Thioacetamide] results in increased expression of ACTA2 mRNA] (PMID 21863215)
- [Dietary Fats co-treated with Cholesterol, Dietary co-treated with Dietary Sucrose co-treated with Fructose co-treated with Ethanol] results in increased expression of ACTA2 mRNA (PMID 37271273)
- [Dietary Fats co-treated with Cholesterol, Dietary co-treated with Dietary Sucrose co-treated with Fructose co-treated with Ethanol] results in increased expression of ACTA2 protein (PMID 37271273)
- [Ethanol co-treated with Carbon Tetrachloride co-treated with 4-O-methylhonokiol] results in increased expression of ACTA2 mRNA (PMID 28689299)
- [Ethanol co-treated with Thioacetamide] results in increased expression of ACTA2 mRNA (PMID 21863215)
- NFE2L2 affects the reaction [tetramethylpyrazine inhibits the reaction [Ethanol results in increased expression of ACTA2 protein]] (PMID 27837167)
- tetramethylpyrazine inhibits the reaction [Ethanol results in increased expression of ACTA2 protein] (PMID 27837167)
- thymoquinone inhibits the reaction [Ethanol results in increased expression of ACTA2 protein] (PMID 27688165)
- Ethanol affects the expression of and affects the splicing of ACTG1 mRNA (PMID 30319688)
- [Carbon Tetrachloride co-treated with Ethanol] results in increased expression of ADAM12 mRNA (PMID 30517762)
- [Carbon Tetrachloride co-treated with Ethanol] results in increased expression of ADAM15 mRNA (PMID 30517762)
- [Carbon Tetrachloride co-treated with Ethanol] results in increased expression of ADAM8 mRNA (PMID 30517762)
- [Carbon Tetrachloride co-treated with Ethanol] results in increased expression of ADAMTS1 mRNA (PMID 30517762)
- [Carbon Tetrachloride co-treated with Ethanol] results in increased expression of ADAMTS10 mRNA (PMID 30517762)
- [Carbon Tetrachloride co-treated with Ethanol] results in increased expression of ADAMTS12 mRNA (PMID 30517762)
- [Carbon Tetrachloride co-treated with Ethanol] results in increased expression of ADAMTS15 mRNA (PMID 30517762)
- [Carbon Tetrachloride co-treated with Ethanol] results in increased expression of ADAMTS2 mRNA (PMID 30517762)
- [Carbon Tetrachloride co-treated with Ethanol] results in increased expression of ADAMTS4 mRNA (PMID 30517762)
- [Carbon Tetrachloride co-treated with Ethanol] results in increased expression of ADAMTS5 mRNA (PMID 30517762)
- Ethanol affects the expression of and affects the splicing of ADCY1 mRNA (PMID 30319688)
- Ethanol affects the expression of and affects the splicing of ADCY5 mRNA (PMID 30319688)
- Ethanol affects the expression of and affects the splicing of ADCY6 mRNA (PMID 30319688)
- [Carbon Tetrachloride co-treated with Ethanol] results in increased expression of ADCY7 mRNA (PMID 30517762)
- Ethanol affects the expression of and affects the splicing of ADD1 mRNA (PMID 30319688)
- Ethanol affects the expression of and affects the splicing of ADGRB2 mRNA (PMID 30319688)
- acanthoic acid inhibits the reaction [Ethanol results in increased expression of ADGRE1 protein] (PMID 28964808)
- Ethanol promotes the reaction [Fructose results in increased expression of ADGRE1 protein] (PMID 26858005)
- Fructose promotes the reaction [Ethanol results in increased expression of ADGRE1 mRNA] (PMID 26858005)
- Fructose promotes the reaction [Ethanol results in increased expression of ADGRE1 protein] (PMID 26858005)
- gadolinium chloride inhibits the reaction [Ethanol results in increased expression of ADGRE1 protein] (PMID 28882574)
- [ADH1 protein co-treated with Ethanol] results in increased abundance of Acetaldehyde (PMID 11981770)
- [ADH1 protein co-treated with Ethanol] results in increased activity of CASP3 protein (PMID 11981770)
- ADH1 protein results in increased metabolism of Ethanol (PMID 7646056, 7943667)
- [ADH1 protein results in increased metabolism of Ethanol] which results in increased chemical synthesis of Acetaldehyde (PMID 7646056)
- Cyanamide promotes the reaction [[ADH1 protein co-treated with Ethanol] results in increased abundance of Acetaldehyde] (PMID 11981770)
- Cyanamide promotes the reaction [[ADH1 protein results in increased metabolism of Ethanol] which results in increased chemical synthesis of Acetaldehyde] (PMID 7646056)
- diallyl disulfide inhibits the reaction [Ethanol results in decreased expression of ADH1 protein] (PMID 35526736)
- [Ethanol co-treated with Zinc Sulfate] results in increased activity of ADH1 protein (PMID 15920153)
- [Ethanol co-treated with Zinc Sulfate] results in increased expression of ADH1 protein (PMID 15920153)
- NFE2L2 gene mutant form inhibits the reaction [Ethanol results in increased expression of ADH1 mRNA] (PMID 34116071)
- [perfluorooctane sulfonic acid co-treated with Ethanol] results in increased expression of ADH1 mRNA (PMID 40347464)
- pyrazole inhibits the reaction [ADH1 protein results in increased metabolism of Ethanol] (PMID 7646056)
- taraxerone promotes the reaction [Ethanol results in increased expression of ADH1 mRNA] (PMID 22554647)
- [Zinc co-treated with Ethanol] results in increased expression of ADH1 mRNA (PMID 19637192)
- Zinc inhibits the reaction [Ethanol results in decreased expression of ADH4 mRNA] (PMID 19637192)
- [perfluorooctane sulfonic acid co-treated with Ethanol] results in increased expression of ADH5 mRNA (PMID 40347464)
- [Zinc co-treated with Ethanol] results in increased expression of ADH5 mRNA (PMID 19637192)
- Chlormethiazole inhibits the reaction [Ethanol results in decreased expression of ADIPOQ] (PMID 25162931)
- [Ethanol co-treated with Resveratrol] results in increased expression of ADIPOQ protein (PMID 18755807)
- Ethanol inhibits the reaction [[INS protein co-treated with 1-Methyl-3-isobutylxanthine co-treated with Dexamethasone] results in increased secretion of ADIPOQ protein] (PMID 32171850)
- Resveratrol inhibits the reaction [Ethanol results in decreased expression of ADIPOQ mRNA] (PMID 18755807)
- Rosiglitazone inhibits the reaction [Ethanol results in decreased expression of ADIPOQ mRNA] (PMID 20007851)
- Rosiglitazone inhibits the reaction [Ethanol results in decreased expression of ADIPOQ protein] (PMID 20007851)
- Rosiglitazone inhibits the reaction [Ethanol results in decreased expression of ADIPOQ protein alternative form] (PMID 20007851)
- Cannabidiol inhibits the reaction [Ethanol results in decreased expression of ADIPOR1 mRNA] (PMID 28935932)
- Ethanol promotes the reaction [Resveratrol results in increased expression of ADIPOR1 mRNA] (PMID 18755807)
- [Rosiglitazone co-treated with Ethanol] results in increased expression of ADIPOR1 mRNA (PMID 20007851)
- [Rosiglitazone co-treated with Ethanol] results in increased expression of ADIPOR2 mRNA (PMID 20007851)
- ADORA1 gene mutant form promotes the reaction [Ethanol results in increased abundance of Triglycerides] (PMID 23692951)
- ADORA1 gene mutant form results in increased susceptibility to Ethanol (PMID 23692951)
- [ADORA1 gene mutant form results in increased susceptibility to Ethanol] which results in increased expression of DGAT2 mRNA (PMID 23692951)
- [ADORA1 gene mutant form results in increased susceptibility to Ethanol] which results in increased expression of FASN mRNA (PMID 23692951)
- [ADORA1 gene mutant form results in increased susceptibility to Ethanol] which results in increased expression of PPARG mRNA (PMID 23692951)
- [ADORA1 gene mutant form results in increased susceptibility to Ethanol] which results in increased expression of SCD1 mRNA (PMID 23692951)
- ADORA2B protein inhibits the reaction [Ethanol results in increased expression of and results in increased secretion of IL1B protein] (PMID 35143882)
- ADORA2B protein inhibits the reaction [Ethanol results in increased expression of and results in increased secretion of IL6 protein] (PMID 35143882)
- ADORA2B protein inhibits the reaction [Ethanol results in increased expression of and results in increased secretion of TNF protein] (PMID 35143882)
- ADORA2B protein inhibits the reaction [Ethanol results in increased expression of IL1B mRNA] (PMID 35143882)
- ADORA2B protein inhibits the reaction [Ethanol results in increased expression of IL6 mRNA] (PMID 35143882)
- ADORA2B protein inhibits the reaction [Ethanol results in increased expression of TNF mRNA] (PMID 35143882)
- ADORA2B protein inhibits the reaction [Ethanol results in increased phosphorylation of NFKBIA protein] (PMID 35143882)
- ADORA2B protein inhibits the reaction [Ethanol results in increased phosphorylation of RELA protein] (PMID 35143882)
- BAY 60-6583 promotes the reaction [Ethanol results in increased expression of ADORA2B mRNA] (PMID 35143882)
- BAY 60-6583 promotes the reaction [Ethanol results in increased expression of ADORA2B protein] (PMID 35143882)
- N-(2-(4-bromocinnamylamino)ethyl)-5-isoquinolinesulfonamide inhibits the reaction [ADORA2B protein inhibits the reaction [Ethanol results in increased phosphorylation of RELA protein]] (PMID 35143882)
- [Carbon Tetrachloride co-treated with Ethanol] results in decreased expression of ADRB3 mRNA (PMID 30517762)
- Ethanol affects the expression of and affects the splicing of AGAP2 mRNA (PMID 30319688)
- AM6545 inhibits the reaction [Ethanol results in increased expression of AGER mRNA] (PMID 39251147)
- [Ethanol co-treated with Galactose] results in decreased expression of AGER protein (PMID 33516661)
- [Ethanol co-treated with lipopolysaccharide, E coli O55-B5] results in decreased expression of AGER protein (PMID 33516661)
- Ethanol affects the expression of and affects the splicing of AGTPBP1 mRNA (PMID 30319688)
- Ethanol affects the expression of and affects the splicing of AHCYL1 mRNA (PMID 30319688)
- Ethanol promotes the reaction [AHR protein binds to CYP1A1 promoter] (PMID 22486318)
- [Ethanol promotes the reaction [AHR protein binds to CYP1A1 promoter]] which results in increased expression of CYP1A1 mRNA (PMID 22486318)
- Ethanol promotes the reaction [AHR protein binds to CYP1B1 promoter] (PMID 22486318)
- [Ethanol promotes the reaction [AHR protein binds to CYP1B1 promoter]] which results in increased expression of CYP1B1 mRNA (PMID 22486318)
- Ethanol promotes the reaction [Dietary Fats results in increased expression of AIF1 mRNA] (PMID 35863473)
- [Carbon Tetrachloride co-treated with Ethanol] results in increased expression of AIM2 mRNA (PMID 30517762)
- [Carbon Tetrachloride co-treated with Ethanol] results in increased expression of AK1 mRNA (PMID 30517762)
- glutinol inhibits the reaction [Ethanol results in decreased phosphorylation of AKT protein] (PMID 37939858)
- Chlormethiazole inhibits the reaction [Ethanol results in decreased phosphorylation of AKT1 protein] (PMID 24892905)
- Ethanol affects the expression of and affects the splicing of AKT1 mRNA (PMID 30319688)
- [Ethanol co-treated with 4-Nitroquinoline-1-oxide] results in increased phosphorylation of AKT1 protein (PMID 37406968)
- Ethanol inhibits the reaction [BMP7 protein results in increased phosphorylation of AKT1 protein] (PMID 34687774)
- [NR1H4 gene mutant form results in increased susceptibility to Ethanol] which results in increased phosphorylation of AKT1 protein (PMID 25460735)
- Ethanol affects the expression of and affects the splicing of AKTIP mRNA (PMID 30319688)
- [LRP6 protein mutant form affects the susceptibility to Ethanol] which affects the expression of ALB protein (PMID 30976847)
- perfluorooctane sulfonic acid promotes the reaction [Ethanol results in increased expression of ALB mRNA] (PMID 40347464)
- Resveratrol inhibits the reaction [Ethanol results in decreased expression of ALB protein] (PMID 21086752)
- Vitamin E inhibits the reaction [Ethanol results in decreased expression of ALB protein] (PMID 21086752)
- [Carbon Tetrachloride co-treated with Ethanol] results in increased expression of ALCAM mRNA (PMID 30517762)
- NFE2L2 gene mutant form promotes the reaction [Ethanol results in decreased expression of ALDH1A1 mRNA] (PMID 34116071)
- [perfluorooctane sulfonic acid co-treated with Ethanol] results in increased expression of ALDH1A1 mRNA (PMID 40347464)
- ALDH2 gene mutant form results in increased susceptibility to Ethanol (PMID 25155611, 30721697)
- ALDH2 protein inhibits the reaction [Ethanol affects the abundance of Calcium] (PMID 17590987)
- [Betaine co-treated with Choline co-treated with Folic Acid co-treated with Methionine co-treated with Vitamin B 12 co-treated with Zinc Sulfate co-treated with Ethanol] results in increased expression of ALDH2 protein (PMID 20118189)
- diallyl disulfide inhibits the reaction [Ethanol results in decreased expression of ALDH2 protein] (PMID 35526736)
- [perfluorooctane sulfonic acid co-treated with Ethanol] results in increased expression of ALDH2 mRNA (PMID 40347464)
- taraxerone promotes the reaction [Ethanol results in increased expression of ALDH2 mRNA] (PMID 22554647)
- [Zinc co-treated with Ethanol] results in increased expression of ALDH2 mRNA (PMID 19637192)
- [Ethanol co-treated with Zinc Sulfate] results in increased activity of ALDH3A1 protein (PMID 15920153)
- dioscin inhibits the reaction [Ethanol results in decreased expression of ALDH7A1 protein] (PMID 24146112)
- Ethanol affects the expression of and affects the splicing of ALDOC mRNA (PMID 30319688)
- [Carbon Tetrachloride co-treated with Ethanol] results in increased expression of ALOX5AP mRNA (PMID 30517762)
- [NR1H4 gene mutant form results in increased susceptibility to Ethanol] which results in increased activity of ALT protein (PMID 25460735)
- [Carbon Tetrachloride co-treated with Ethanol] results in decreased expression of ANG mRNA (PMID 30517762)
- Ethanol affects the expression of and affects the splicing of ANGEL2 mRNA (PMID 30319688)
- Ethanol affects the expression of and affects the splicing of ANK1 mRNA (PMID 30319688)
- Ethanol affects the expression of and affects the splicing of ANK2 mRNA (PMID 30319688)
- Ethanol affects the expression of and affects the splicing of ANK3 mRNA (PMID 30319688)
- Ethanol affects the expression of and affects the splicing of ANKRD17 mRNA (PMID 30319688)
- Ethanol affects the expression of and affects the splicing of ANKRD6 mRNA (PMID 30319688)
- [Carbon Tetrachloride co-treated with Ethanol] results in increased expression of ANO1 mRNA (PMID 30517762)
- [Carbon Tetrachloride co-treated with Ethanol] results in increased expression of ANXA1 mRNA (PMID 30517762)
- Ethanol affects the expression of and affects the splicing of AP2M1 mRNA (PMID 30319688)
- Ethanol affects the expression of and affects the splicing of APC mRNA (PMID 30319688)
- Ethanol affects the expression of and affects the splicing of APLP2 mRNA (PMID 30319688)
- [Ethanol co-treated with Zinc] results in increased expression of APOB mRNA (PMID 19637192)
- [Zinc deficiency co-treated with Ethanol] affects the expression of APOB mRNA (PMID 24155903)
- Ethanol affects the expression of and affects the splicing of APP mRNA (PMID 30319688)
- allyl sulfide inhibits the reaction [AQP4 protein affects the susceptibility to Ethanol] (PMID 20615459)
- AQP4 protein affects the susceptibility to Ethanol (PMID 20615459)
- [AQP4 protein affects the susceptibility to Ethanol] which affects the abundance of Reactive Oxygen Species (PMID 20615459)
- [AQP4 protein affects the susceptibility to Ethanol] which affects the expression of CYP2E1 mRNA (PMID 20615459)
- [Ethanol co-treated with Galactose] results in decreased expression of AQP4 protein (PMID 33516661)
- [Ethanol co-treated with lipopolysaccharide, E coli O55-B5] results in decreased expression of AQP4 protein (PMID 33516661)
- [ethylene dichloride co-treated with Ethanol] results in decreased expression of AQP4 mRNA (PMID 30664321)
- [ethylene dichloride co-treated with Ethanol] results in decreased expression of AQP4 protein (PMID 30664321)
- Roscovitine inhibits the reaction [Ethanol results in decreased expression of ARC mRNA] (PMID 30143782)
- Ethanol affects the expression of and affects the splicing of ARHGAP26 mRNA (PMID 30319688)
- Ethanol affects the expression of and affects the splicing of ARHGAP32 mRNA (PMID 30319688)
- Ethanol affects the expression of and affects the splicing of ARHGAP33 mRNA (PMID 30319688)
- Ethanol affects the expression of and affects the splicing of ARHGAP5 mRNA (PMID 30319688)
- Ethanol affects the expression of and affects the splicing of ARHGEF17 mRNA (PMID 30319688)
- Ethanol affects the expression of and affects the splicing of ARHGEF18 mRNA (PMID 30319688)
- Ethanol affects the expression of and affects the splicing of ARHGEF9 mRNA (PMID 30319688)
- Ethanol affects the expression of and affects the splicing of ARL1 mRNA (PMID 30319688)
- Ethanol affects the expression of and affects the splicing of ARPP19 mRNA (PMID 30319688)
- Ethanol affects the expression of and affects the splicing of ARPP21 mRNA (PMID 30319688)
- Ethanol affects the expression of and affects the splicing of ATCAY mRNA (PMID 30319688)
- Ethanol affects the expression of and affects the splicing of ATF2 mRNA (PMID 30319688)
- Hydralazine inhibits the reaction [Ethanol results in increased expression of ATF3 mRNA] (PMID 28119953)
- Hydralazine inhibits the reaction [Ethanol results in increased expression of ATF4 mRNA] (PMID 28119953)
- dioscin inhibits the reaction [Ethanol results in increased expression of ATF6 protein] (PMID 24146112)
- FOXO3 gene mutant form inhibits the reaction [Ethanol results in increased expression of ATG14 mRNA] (PMID 24095927)
- Ethanol affects the expression of and affects the splicing of ATG2A mRNA (PMID 30319688)
- NR1H4 gene mutant form inhibits the reaction [Ethanol results in increased expression of ATG5 mRNA] (PMID 25460735)
- pterostilbene inhibits the reaction [Ethanol results in decreased expression of ATG5 protein] (PMID 34405320)
- Resveratrol promotes the reaction [Ethanol results in increased expression of ATG5 mRNA] (PMID 24095927)
- SESN2 protein promotes the reaction [pterostilbene inhibits the reaction [Ethanol results in decreased expression of ATG5 protein]] (PMID 34405320)
- ATG7 mutant form inhibits the reaction [Ethanol results in increased lipidation of MAP1LC3B protein] (PMID 24492484)
- Dactinomycin inhibits the reaction [Ethanol results in increased expression of ATG7 protein] (PMID 24095927)
- Ethanol promotes the reaction [Mirtazapine results in increased expression of ATG7 mRNA] (PMID 35066094)
- FOXO3 protein affects the reaction [Ethanol results in increased expression of ATG7 mRNA] (PMID 24095927)
- Ethanol affects the expression of and affects the splicing of ATP1A1 mRNA (PMID 30319688)
- Ethanol affects the expression of and affects the splicing of ATP1A2 mRNA (PMID 30319688)
- Ethanol affects the expression of and affects the splicing of ATP2A2 mRNA (PMID 30319688)
- ferrostatin-1 inhibits the reaction [Ethanol results in decreased expression of ATP2A2 mRNA] (PMID 34864093)
- ferrostatin-1 inhibits the reaction [Ethanol results in decreased expression of ATP2A2 protein] (PMID 34864093)
- Ethanol affects the expression of and affects the splicing of ATP2B1 mRNA (PMID 30319688)
- Ethanol affects the expression of and affects the splicing of ATP2B2 mRNA (PMID 30319688)
- Ethanol affects the expression of and affects the splicing of ATP5F1A mRNA (PMID 30319688)
- Ethanol affects the expression of and affects the splicing of ATP5F1B mRNA (PMID 30319688)
- Ethanol affects the expression of and affects the splicing of ATP5PF mRNA (PMID 30319688)
- Ethanol affects the expression of and affects the splicing of ATP6AP1 mRNA (PMID 30319688)
- Ethanol affects the expression of and affects the splicing of ATP6V0A2 mRNA (PMID 30319688)
- Ethanol affects the expression of and affects the splicing of ATP6V0B mRNA (PMID 30319688)
- Ethanol affects the expression of and affects the splicing of ATP6V0E2 mRNA (PMID 30319688)
- Ethanol affects the expression of and affects the splicing of ATP6V1D mRNA (PMID 30319688)
- Ethanol affects the expression of and affects the splicing of ATP6V1E1 mRNA (PMID 30319688)
- Ethanol affects the expression of and affects the splicing of ATP6V1G2 mRNA (PMID 30319688)
- [Carbon Tetrachloride co-treated with Ethanol] results in increased expression of ATP8A1 mRNA (PMID 30517762)
- Ethanol affects the expression of and affects the splicing of ATP8A1 mRNA (PMID 30319688)
- Ethanol affects the expression of and affects the splicing of ATP9A mRNA (PMID 30319688)
- Ethanol affects the expression of and affects the splicing of ATXN7L3 mRNA (PMID 30319688)
- [Carbon Tetrachloride co-treated with Ethanol] results in increased expression of AURKA mRNA (PMID 30517762)
- Ethanol affects the expression of and affects the splicing of AUTS2 mRNA (PMID 30319688)
- [Carbon Tetrachloride co-treated with Ethanol] results in increased expression of AXL mRNA (PMID 30517762)
- B2M gene mutant form results in decreased susceptibility to Ethanol (PMID 21309947)
- Ethanol affects the expression of and affects the splicing of B3GAT3 mRNA (PMID 30319688)
- [Carbon Tetrachloride co-treated with Ethanol] results in decreased expression of BAG4 mRNA (PMID 30517762)
- SIAH1 protein promotes the reaction [Ethanol results in increased expression of BAK1 protein] (PMID 27270636)
- 1-(quinoxalin-6-ylcarbonyl)piperidine inhibits the reaction [Ethanol results in increased expression of BAX protein] (PMID 35181401)
- BAX protein affects the susceptibility to Ethanol (PMID 15977640)
- Cimetidine inhibits the reaction [Ethanol results in increased expression of BAX protein] (PMID 27983966)
- [Dietary Fats co-treated with Cholesterol, Dietary co-treated with Dietary Sucrose co-treated with Fructose co-treated with Ethanol] results in increased expression of BAX protein (PMID 37271273)
- Drugs, Chinese Herbal inhibits the reaction [Ethanol results in increased expression of BAX protein] (PMID 27983966)
- sodium propionate inhibits the reaction [Ethanol results in increased expression of BAX mRNA] (PMID 35639301)
- SIAH1 protein promotes the reaction [Ethanol results in increased expression of BBC3 protein] (PMID 27270636)
- Ethanol affects the expression of and affects the splicing of BCAP31 mRNA (PMID 30319688)
- Ethanol affects the expression of and affects the splicing of BCCIP mRNA (PMID 30319688)
- [Carbon Tetrachloride co-treated with Ethanol] results in increased expression of BCL10 mRNA (PMID 30517762)
- Cimetidine inhibits the reaction [Ethanol results in decreased expression of BCL2 protein] (PMID 27983966)
- Drugs, Chinese Herbal inhibits the reaction [Ethanol results in decreased expression of BCL2 protein] (PMID 27983966)
- sulforaphane inhibits the reaction [Ethanol results in decreased expression of BCL2 mRNA] (PMID 29069573)
- sulforaphane inhibits the reaction [Ethanol results in decreased expression of BCL2 protein] (PMID 29069573)
- [Carbon Tetrachloride co-treated with Ethanol] results in increased expression of BCO1 mRNA (PMID 30517762)
- [Carbon Tetrachloride co-treated with Ethanol] results in decreased expression of BCO2 mRNA (PMID 30517762)
- Ethanol affects the expression of and affects the splicing of BCR mRNA (PMID 30319688)
- 1-(quinoxalin-6-ylcarbonyl)piperidine inhibits the reaction [Ethanol results in decreased expression of BDNF protein] (PMID 35181401)
- [Ethanol co-treated with High Fructose Corn Syrup co-treated with lard] results in decreased expression of BDNF protein (PMID 37054933)
- Ethanol promotes the reaction [Dietary Fats results in decreased expression of BDNF mRNA] (PMID 35863473)
- Ethanol promotes the reaction [Dietary Fats results in decreased expression of BDNF protein] (PMID 35863473)
- m-trifluoromethyl-diphenyl diselenide inhibits the reaction [[Ethanol co-treated with High Fructose Corn Syrup co-treated with lard] results in decreased expression of BDNF protein] (PMID 37054933)
- Dactinomycin inhibits the reaction [Ethanol results in increased expression of BECN1 protein] (PMID 24095927)
- dihydromyricetin promotes the reaction [Ethanol results in increased expression of BECN1 protein] (PMID 28419832)
- Ethanol promotes the reaction [Mirtazapine results in increased expression of BECN1 protein] (PMID 35066094)
- FOXO3 protein affects the reaction [Ethanol results in increased expression of BECN1 mRNA] (PMID 24095927)
- FOXO3 protein affects the reaction [Ethanol results in increased expression of BECN1 protein] (PMID 24095927)
- NR1H4 gene mutant form inhibits the reaction [Ethanol results in increased expression of BECN1 mRNA] (PMID 25460735)
- pterostilbene inhibits the reaction [Ethanol results in decreased expression of BECN1 protein] (PMID 34405320)
- SESN2 protein promotes the reaction [pterostilbene inhibits the reaction [Ethanol results in decreased expression of BECN1 protein]] (PMID 34405320)
- [Genistein co-treated with Ethanol] results in increased expression of BGLAP mRNA (PMID 24872432)
- Vitamin D affects the reaction [Ethanol results in decreased expression of BGLAP mRNA] (PMID 22892342)
- [Carbon Tetrachloride co-treated with Ethanol] results in increased expression of BIRC5 mRNA (PMID 30517762)
- BMP6 protein affects the reaction [Ethanol affects the localization of SMAD4 protein] (PMID 24746831)
- BMP6 protein affects the reaction [Ethanol inhibits the reaction [SMAD4 protein binds to HAMP promoter]] (PMID 24746831)
